# OGA
Type: protein
Organism: Homo sapiens
Identifier: O60502
Protein name: Protein O-GlcNAcase

Targets:
- OGA up-regulates the activity of PFK (protein family) by deglycosylation. PMID 26399441
- OGA up-regulates the activity of PFKL by deglycosylation at Ser529. PMID 26399441
- OGA up-regulates the activity of PFKM by deglycosylation at Ser530. PMID 26399441
- OGA up-regulates the activity of PFKP by deglycosylation at Ser540. PMID 26399441
- OGA down-regulates the activity of G6PD by deglycosylation at Ser84. PMID 26399441